Receptor: MET+PLXNB1
Organism: Homo sapiens

Ligands in cell-cell communication lists:
- SEMA4D (Semaphorin-4D): listed by Baccin 2019 (via LIANA)